Folic Acid (part 3 of 43)
Mus musculus, Comparative Toxicogenomics Database, MeSH D005492

- [1,2-Dimethylhydrazine co-treated with Folic Acid] results in decreased expression of ADH1 mRNA (PMID 22206623)
- [Methionine deficiency co-treated with Choline deficiency co-treated with Folic Acid deficiency] results in decreased methylation of ADH5 gene (PMID 20938992)
- [Methionine deficiency co-treated with Choline deficiency co-treated with Folic Acid deficiency] results in increased expression of ADH7 mRNA (PMID 20938992)
- [Methionine deficiency co-treated with Choline deficiency co-treated with Folic Acid deficiency] results in decreased expression of ADHFE1 mRNA (PMID 20938992)
- [Methionine deficiency co-treated with Choline deficiency co-treated with Folic Acid deficiency] results in decreased expression of ADIPOR2 mRNA (PMID 20938992)
- [1,2-Dimethylhydrazine co-treated with Folic Acid] results in decreased expression of ADK mRNA (PMID 22206623)
- [Methionine deficiency co-treated with Choline deficiency co-treated with Folic Acid deficiency] results in decreased expression of ADNP2 mRNA (PMID 20938992)
- [1,2-Dimethylhydrazine co-treated with Folic Acid] results in increased expression of ADORA1 mRNA (PMID 22206623)
- Folic Acid inhibits the reaction [1,2-Dimethylhydrazine results in decreased expression of ADORA2A mRNA] (PMID 22206623)
- [Methionine deficiency co-treated with Choline deficiency co-treated with Folic Acid deficiency] results in increased expression of ADORA2B mRNA (PMID 20938992)
- [1,2-Dimethylhydrazine co-treated with Folic Acid] results in decreased expression of ADPRH mRNA (PMID 22206623)
- [Methionine deficiency co-treated with Choline deficiency co-treated with Folic Acid deficiency] results in increased expression of ADPRH mRNA (PMID 20938992)
- [Methionine deficiency co-treated with Choline deficiency co-treated with Folic Acid deficiency] results in increased methylation of ADPRH gene (PMID 20938992)
- Folic Acid inhibits the reaction [1,2-Dimethylhydrazine results in decreased expression of ADPRHL1 mRNA] (PMID 22206623)
- Folic Acid inhibits the reaction [1,2-Dimethylhydrazine results in increased expression of ADPRS mRNA] (PMID 22206623)
- [1,2-Dimethylhydrazine co-treated with Folic Acid] results in decreased expression of ADRA2A mRNA (PMID 22206623)
- [Methionine deficiency co-treated with Choline deficiency co-treated with Folic Acid deficiency] results in increased methylation of ADRA2A gene (PMID 20938992)
- [Methionine deficiency co-treated with Choline deficiency co-treated with Folic Acid deficiency] results in increased expression of ADRB2 mRNA (PMID 20938992)
- [Methionine deficiency co-treated with Choline deficiency co-treated with Folic Acid deficiency] results in increased methylation of ADRB3 gene (PMID 20938992)
- Folic Acid inhibits the reaction [1,2-Dimethylhydrazine results in increased expression of ADSL mRNA] (PMID 22206623)
- [Methionine deficiency co-treated with Choline deficiency co-treated with Folic Acid deficiency] results in decreased methylation of ADSS1 gene (PMID 20938992)
- [1,2-Dimethylhydrazine co-treated with Folic Acid] results in decreased expression of ADSS2 mRNA (PMID 22206623)
- [1,2-Dimethylhydrazine co-treated with Folic Acid] results in increased expression of AEN mRNA (PMID 22206623)
- [Methionine deficiency co-treated with Choline deficiency co-treated with Folic Acid deficiency] results in increased methylation of AEN gene (PMID 20938992)
- Folic Acid inhibits the reaction [1,2-Dimethylhydrazine results in increased expression of AFAP1L1 mRNA] (PMID 22206623)
- [1,2-Dimethylhydrazine co-treated with Folic Acid] results in decreased expression of AFF1 mRNA (PMID 22206623)
- Folic Acid inhibits the reaction [1,2-Dimethylhydrazine results in increased expression of AFG3L1 mRNA] (PMID 22206623)
- [Methionine deficiency co-treated with Choline deficiency co-treated with Folic Acid deficiency] results in increased methylation of AFG3L1 gene (PMID 20938992)
- [1,2-Dimethylhydrazine co-treated with Folic Acid] results in increased expression of AFG3L2 mRNA (PMID 22206623)
- [Choline deficiency co-treated with Folic Acid deficiency co-treated with Methionine deficiency] results in increased expression of AFP mRNA (PMID 29127188)
- [Methionine deficiency co-treated with Choline deficiency co-treated with Folic Acid deficiency] results in increased expression of AFP mRNA (PMID 20938992)
- [1,2-Dimethylhydrazine co-treated with Folic Acid] results in increased expression of AFTPH mRNA (PMID 22206623)
- Folic Acid inhibits the reaction [1,2-Dimethylhydrazine results in decreased expression of AGAP1 mRNA] (PMID 22206623)
- [Methionine deficiency co-treated with Choline deficiency co-treated with Folic Acid deficiency] results in increased methylation of AGAP2 gene (PMID 20938992)
- [1,2-Dimethylhydrazine co-treated with Folic Acid] results in increased expression of AGGF1 mRNA (PMID 22206623)
- Folic Acid inhibits the reaction [1,2-Dimethylhydrazine results in decreased expression of AGL mRNA] (PMID 22206623)
- [Methionine deficiency co-treated with Choline deficiency co-treated with Folic Acid deficiency] results in decreased expression of AGO1 mRNA (PMID 20938992)
- [Methionine deficiency co-treated with Choline deficiency co-treated with Folic Acid deficiency] results in decreased methylation of AGO1 gene (PMID 20938992)
- [1,2-Dimethylhydrazine co-treated with Folic Acid] results in decreased expression of AGO2 mRNA (PMID 22206623)
- [1,2-Dimethylhydrazine co-treated with Folic Acid] results in decreased expression of AGPAT4 mRNA (PMID 22206623)
- [Methionine deficiency co-treated with Choline deficiency co-treated with Folic Acid deficiency] results in increased expression of AGPAT4 mRNA (PMID 20938992)
- [1,2-Dimethylhydrazine co-treated with Folic Acid] results in decreased expression of AGR2 mRNA (PMID 22206623)
- [1,2-Dimethylhydrazine co-treated with Folic Acid] results in decreased expression of AGRN mRNA (PMID 22206623)
- Folic Acid affects the reaction [HPH1 protein affects the susceptibility to AGT protein] (PMID 22083158)
- Folic Acid inhibits the reaction [AGT protein results in decreased expression of CBS mRNA] (PMID 24386282)
- Folic Acid inhibits the reaction [AGT protein results in decreased expression of CBS protein] (PMID 24386282)
- Folic Acid inhibits the reaction [AGT protein results in decreased expression of CTH mRNA] (PMID 24386282)
- Folic Acid inhibits the reaction [AGT protein results in decreased expression of CTH protein] (PMID 24386282)
- Folic Acid inhibits the reaction [AGT protein results in decreased expression of MTHFR mRNA] (PMID 24386282)
- Folic Acid inhibits the reaction [AGT protein results in decreased expression of MTHFR protein] (PMID 24386282)
- Folic Acid inhibits the reaction [AGT protein results in decreased expression of NOS3 protein] (PMID 24386282)
- Folic Acid inhibits the reaction [AGT protein results in decreased expression of TIMP1 protein] (PMID 24386282)
- Folic Acid inhibits the reaction [AGT protein results in decreased expression of TIMP2 protein] (PMID 24386282)
- Folic Acid inhibits the reaction [AGT protein results in decreased expression of TIMP3 protein] (PMID 24386282)
- Folic Acid inhibits the reaction [AGT protein results in decreased expression of TIMP4 protein] (PMID 24386282)
- Folic Acid inhibits the reaction [AGT protein results in decreased expression of VEGFA protein] (PMID 24386282)
- Folic Acid inhibits the reaction [AGT protein results in increased expression of and results in increased activity of MMP2 protein] (PMID 24386282)
- Folic Acid inhibits the reaction [AGT protein results in increased expression of and results in increased activity of MMP9 protein] (PMID 24386282)
- Folic Acid inhibits the reaction [AGT protein results in increased expression of COL18A1 protein] (PMID 24386282)
- Folic Acid inhibits the reaction [AGT protein results in increased expression of CYBB protein] (PMID 24386282)
- Folic Acid inhibits the reaction [AGT protein results in increased expression of DDAH1 mRNA] (PMID 24386282)
- Folic Acid inhibits the reaction [AGT protein results in increased expression of DDAH1 protein] (PMID 24386282)
- Folic Acid inhibits the reaction [AGT protein results in increased expression of NOX4 protein] (PMID 24386282)
- Folic Acid inhibits the reaction [AGT protein results in increased expression of PLG protein] (PMID 24386282)
- [Methionine deficiency co-treated with Choline deficiency co-treated with Folic Acid deficiency] results in decreased methylation of AGTPBP1 gene (PMID 20938992)
- Folic Acid inhibits the reaction [1,2-Dimethylhydrazine results in decreased expression of AGTR1A mRNA] (PMID 22206623)
- [1,2-Dimethylhydrazine co-treated with Folic Acid] results in decreased expression of AHCY mRNA (PMID 22206623)
- [Choline deficiency co-treated with Folic Acid deficiency] affects the expression of AHCY mRNA (PMID 23439872)
- [Choline deficiency co-treated with Folic Acid deficiency co-treated with Methionine deficiency] results in decreased expression of AHCY mRNA (PMID 29127188)
- [Choline deficiency co-treated with Folic Acid deficiency] inhibits the reaction [CEBPB protein binds to AHCY promoter] (PMID 23439872)
- [Methionine deficiency co-treated with Choline deficiency co-treated with Folic Acid deficiency] results in decreased expression of AHCY mRNA (PMID 20938992)
- [Methionine deficiency co-treated with Choline deficiency co-treated with Folic Acid deficiency] results in increased methylation of AHCY gene (PMID 20938992)
- [1,2-Dimethylhydrazine co-treated with Folic Acid] results in decreased expression of AHCYL1 mRNA (PMID 22206623)
- Folic Acid inhibits the reaction [1,2-Dimethylhydrazine results in increased expression of AHNAK mRNA] (PMID 22206623)
- [Methionine deficiency co-treated with Choline deficiency co-treated with Folic Acid deficiency] results in increased expression of AHNAK mRNA (PMID 20938992)
- [1,2-Dimethylhydrazine co-treated with Folic Acid] results in decreased expression of AHR mRNA (PMID 22206623)
- [Methionine deficiency co-treated with Choline deficiency co-treated with Folic Acid deficiency] results in decreased methylation of AHRR gene (PMID 20938992)
- [1,2-Dimethylhydrazine co-treated with Folic Acid] results in decreased expression of AHSA1 mRNA (PMID 22206623)
- [Methionine deficiency co-treated with Choline deficiency co-treated with Folic Acid deficiency] results in increased methylation of AHSA1 gene (PMID 20938992)
- Folic Acid inhibits the reaction [1,2-Dimethylhydrazine results in increased expression of AIDA mRNA] (PMID 22206623)
- [1,2-Dimethylhydrazine co-treated with Folic Acid] results in increased expression of AIF1 mRNA (PMID 22206623)
- [Methionine deficiency co-treated with Choline deficiency co-treated with Folic Acid deficiency] results in increased expression of AIG1 mRNA (PMID 20938992)
- [1,2-Dimethylhydrazine co-treated with Folic Acid] results in decreased expression of AIMP1 mRNA (PMID 22206623)
- [Methionine deficiency co-treated with Choline deficiency co-treated with Folic Acid deficiency] results in increased expression of AJUBA mRNA (PMID 20938992)
- [1,2-Dimethylhydrazine co-treated with Folic Acid] results in increased expression of AK1 mRNA (PMID 22206623)
- [Methionine deficiency co-treated with Choline deficiency co-treated with Folic Acid deficiency] results in increased expression of AK1 mRNA (PMID 20938992)
- [Methionine deficiency co-treated with Choline deficiency co-treated with Folic Acid deficiency] results in increased methylation of AK2 gene (PMID 20938992)
- [1,2-Dimethylhydrazine co-treated with Folic Acid] results in decreased expression of AK3 mRNA (PMID 22206623)
- [Methionine deficiency co-treated with Choline deficiency co-treated with Folic Acid deficiency] results in decreased expression of AK4 mRNA (PMID 20938992)
- [1,2-Dimethylhydrazine co-treated with Folic Acid] results in decreased expression of AK6 mRNA (PMID 22206623)
- [Methionine deficiency co-treated with Choline deficiency co-treated with Folic Acid deficiency] results in increased expression of AK7 mRNA (PMID 20938992)
- [Methionine deficiency co-treated with Choline deficiency co-treated with Folic Acid deficiency] results in decreased expression of AKAP1 mRNA (PMID 20938992)
- Folic Acid inhibits the reaction [1,2-Dimethylhydrazine results in decreased expression of AKAP10 mRNA] (PMID 22206623)
- [1,2-Dimethylhydrazine co-treated with Folic Acid] results in decreased expression of AKAP12 mRNA (PMID 22206623)
- [Methionine deficiency co-treated with Choline deficiency co-treated with Folic Acid deficiency] results in decreased methylation of AKAP5 gene (PMID 20938992)
- [1,2-Dimethylhydrazine co-treated with Folic Acid] results in decreased expression of AKIP1 mRNA (PMID 22206623)
- [1,2-Dimethylhydrazine co-treated with Folic Acid] results in decreased expression of AKIRIN1 mRNA (PMID 22206623)
- [Methionine deficiency co-treated with Choline deficiency co-treated with Folic Acid deficiency] results in decreased methylation of AKNA gene (PMID 20938992)
- Folic Acid inhibits the reaction [1,2-Dimethylhydrazine results in increased expression of AKR1A1 mRNA] (PMID 22206623)
- Folic Acid inhibits the reaction [1,2-Dimethylhydrazine results in increased expression of AKR1B1 mRNA] (PMID 22206623)
- [Methionine deficiency co-treated with Choline deficiency co-treated with Folic Acid deficiency] results in increased expression of AKR1B1 mRNA (PMID 20938992)
- [Methionine co-treated with Choline co-treated with Folic Acid co-treated with Betaine co-treated with Vitamin B 12 co-treated with Zinc co-treated with Phenobarbital] results in increased expression of AKR1B7 mRNA (PMID 33549593)
- [Methionine deficiency co-treated with Choline deficiency co-treated with Folic Acid deficiency] results in increased expression of AKR1B7 mRNA (PMID 20938992)
- [1,2-Dimethylhydrazine co-treated with Folic Acid] results in decreased expression of AKR1B8 mRNA (PMID 22206623)
- [Methionine deficiency co-treated with Choline deficiency co-treated with Folic Acid deficiency] results in increased expression of AKR1B8 mRNA (PMID 20938992)
- [1,2-Dimethylhydrazine co-treated with Folic Acid] results in decreased expression of AKR1C12 mRNA (PMID 22206623)
- [Choline deficiency co-treated with Folic Acid deficiency co-treated with Methionine deficiency] results in increased expression of AKR1C18 mRNA (PMID 29127188)
- [Methionine deficiency co-treated with Choline deficiency co-treated with Folic Acid deficiency] results in increased expression of AKR1C18 mRNA (PMID 20938992)
- [1,2-Dimethylhydrazine co-treated with Folic Acid] results in decreased expression of AKR1C19 mRNA (PMID 22206623)
- Folic Acid inhibits the reaction [1,2-Dimethylhydrazine results in increased expression of AKR7A5 mRNA] (PMID 22206623)
- [1,2-Dimethylhydrazine co-treated with Folic Acid] results in increased expression of AKT1 mRNA (PMID 22206623)
- EGFR protein affects the reaction [Folic Acid results in increased phosphorylation of AKT1 protein] (PMID 23255615)
- Gefitinib inhibits the reaction [Folic Acid results in increased phosphorylation of AKT1 protein] (PMID 23255615)
- Folic Acid inhibits the reaction [1,2-Dimethylhydrazine results in increased expression of AKTIP mRNA] (PMID 22206623)
- [Methionine deficiency co-treated with Choline deficiency co-treated with Folic Acid deficiency] results in increased methylation of AKTIP gene (PMID 20938992)
- [1,2-Dimethylhydrazine co-treated with Folic Acid] results in decreased expression of ALAD mRNA (PMID 22206623)
- [1,2-Dimethylhydrazine co-treated with Folic Acid] results in decreased expression of ALAS1 mRNA (PMID 22206623)
- CYBB mutant form inhibits the reaction [Folic Acid deficiency results in increased secretion of ALB protein] (PMID 21647593)
- Decitabine inhibits the reaction [Folic Acid results in decreased expression of ALB protein] (PMID 39617304)
- Nicorandil inhibits the reaction [Folic Acid results in decreased expression of ALB protein] (PMID 33404076)
- trichostatin A inhibits the reaction [Folic Acid results in decreased expression of ALB protein] (PMID 39617304)
- Trimetazidine inhibits the reaction [Folic Acid results in decreased expression of ALB protein] (PMID 35191561)
- [Methionine deficiency co-treated with Choline deficiency co-treated with Folic Acid deficiency] results in increased expression of ALDH18A1 mRNA (PMID 20938992)
- [1,2-Dimethylhydrazine co-treated with Folic Acid] results in decreased expression of ALDH1A1 mRNA (PMID 22206623)
- Folic Acid inhibits the reaction [1,2-Dimethylhydrazine results in increased expression of ALDH1A3 mRNA] (PMID 22206623)
- [Methionine deficiency co-treated with Choline deficiency co-treated with Folic Acid deficiency] results in increased expression of ALDH1A3 mRNA (PMID 20938992)
- Folic Acid inhibits the reaction [1,2-Dimethylhydrazine results in increased expression of ALDH1B1 mRNA] (PMID 22206623)
- [Methionine deficiency co-treated with Choline deficiency co-treated with Folic Acid deficiency] results in increased expression of ALDH1L2 mRNA (PMID 20938992)
- [Betaine co-treated with Choline co-treated with Folic Acid co-treated with Methionine co-treated with Vitamin B 12 co-treated with Zinc Sulfate co-treated with Ethanol] results in increased expression of ALDH2 protein (PMID 20118189)
- Folic Acid inhibits the reaction [1,2-Dimethylhydrazine results in increased expression of ALDH2 mRNA] (PMID 22206623)
- [Methionine deficiency co-treated with Choline deficiency co-treated with Folic Acid deficiency] results in decreased expression of ALDH2 mRNA (PMID 20938992)
- [1,2-Dimethylhydrazine co-treated with Folic Acid] results in decreased expression of ALDH3B1 mRNA (PMID 22206623)
- [Methionine deficiency co-treated with Choline deficiency co-treated with Folic Acid deficiency] results in increased expression of ALDH3B1 mRNA (PMID 20938992)
- [Methionine deficiency co-treated with Choline deficiency co-treated with Folic Acid deficiency] results in increased expression of ALDH3B2 mRNA (PMID 20938992)
- Folic Acid inhibits the reaction [1,2-Dimethylhydrazine results in decreased expression of ALDH4A1 mRNA] (PMID 22206623)
- [Methionine deficiency co-treated with Choline deficiency co-treated with Folic Acid deficiency] results in decreased expression of ALDH4A1 mRNA (PMID 20938992)
- [1,2-Dimethylhydrazine co-treated with Folic Acid] results in decreased expression of ALDH5A1 mRNA (PMID 22206623)
- [1,2-Dimethylhydrazine co-treated with Folic Acid] results in decreased expression of ALDH6A1 mRNA (PMID 22206623)
- [Methionine deficiency co-treated with Choline deficiency co-treated with Folic Acid deficiency] results in increased methylation of ALDH7A1 gene (PMID 20938992)
- [Methionine deficiency co-treated with Choline deficiency co-treated with Folic Acid deficiency] results in increased methylation of ALDH9A1 gene (PMID 20938992)
- [1,2-Dimethylhydrazine co-treated with Folic Acid] results in decreased expression of ALG1 mRNA (PMID 22206623)
- [1,2-Dimethylhydrazine co-treated with Folic Acid] results in decreased expression of ALG14 mRNA (PMID 22206623)
- [1,2-Dimethylhydrazine co-treated with Folic Acid] results in decreased expression of ALG2 mRNA (PMID 22206623)
- [1,2-Dimethylhydrazine co-treated with Folic Acid] results in decreased expression of ALG5 mRNA (PMID 22206623)
- [1,2-Dimethylhydrazine co-treated with Folic Acid] results in decreased expression of ALG9 mRNA (PMID 22206623)
- [Methionine deficiency co-treated with Choline deficiency co-treated with Folic Acid deficiency] results in increased methylation of ALK gene (PMID 20938992)
- [1,2-Dimethylhydrazine co-treated with Folic Acid] results in increased expression of ALOX12B mRNA (PMID 22206623)
- [Methionine deficiency co-treated with Choline deficiency co-treated with Folic Acid deficiency] results in increased expression of ALOX5 mRNA (PMID 20938992)
- [1,2-Dimethylhydrazine co-treated with Folic Acid] results in decreased expression of ALOX5AP mRNA (PMID 22206623)
- [Choline deficiency co-treated with Folic Acid deficiency co-treated with Methionine deficiency] results in increased expression of ALOX5AP mRNA (PMID 29127188)
- [Methionine deficiency co-treated with Choline deficiency co-treated with Folic Acid deficiency] results in increased expression of ALOX5AP mRNA (PMID 20938992)
- ALX3 protein affects the susceptibility to Folic Acid (PMID 20534379)
- [Methionine deficiency co-treated with Choline deficiency co-treated with Folic Acid deficiency] results in increased methylation of ALX3 gene (PMID 20938992)
- Folic Acid inhibits the reaction [1,2-Dimethylhydrazine results in decreased expression of ALX4 mRNA] (PMID 22206623)
- [1,2-Dimethylhydrazine co-treated with Folic Acid] results in decreased expression of ALYREF mRNA (PMID 22206623)
- Folic Acid inhibits the reaction [1,2-Dimethylhydrazine results in increased expression of ALYREF2 mRNA] (PMID 22206623)
- [1,2-Dimethylhydrazine co-treated with Folic Acid] results in decreased expression of AMACR mRNA (PMID 22206623)
- Reserpine inhibits the reaction [Folic Acid results in increased activity of AMD1 protein] (PMID 17371283)
- [1,2-Dimethylhydrazine co-treated with Folic Acid] results in decreased expression of AMD2 mRNA (PMID 22206623)
- [1,2-Dimethylhydrazine co-treated with Folic Acid] results in decreased expression of AMDHD2 mRNA (PMID 22206623)
- [1,2-Dimethylhydrazine co-treated with Folic Acid] results in increased expression of AMER1 mRNA (PMID 22206623)
- Folic Acid inhibits the reaction [1,2-Dimethylhydrazine results in increased expression of AMIGO3 mRNA] (PMID 22206623)
- [1,2-Dimethylhydrazine co-treated with Folic Acid] results in decreased expression of AMMECR1L mRNA (PMID 22206623)
- [Methionine deficiency co-treated with Choline deficiency co-treated with Folic Acid deficiency] results in increased methylation of AMN gene (PMID 20938992)
- Folic Acid inhibits the reaction [1,2-Dimethylhydrazine results in decreased expression of AMN1 mRNA] (PMID 22206623)
- [1,2-Dimethylhydrazine co-treated with Folic Acid] results in increased expression of AMOT mRNA (PMID 22206623)
- [Methionine deficiency co-treated with Choline deficiency co-treated with Folic Acid deficiency] results in increased methylation of AMOTL1 gene (PMID 20938992)
- [1,2-Dimethylhydrazine co-treated with Folic Acid] results in decreased expression of AMPD2 mRNA (PMID 22206623)
- [1,2-Dimethylhydrazine co-treated with Folic Acid] results in increased expression of AMPH mRNA (PMID 22206623)
- [1,2-Dimethylhydrazine co-treated with Folic Acid] results in decreased expression of AMZ2 mRNA (PMID 22206623)
- Folic Acid inhibits the reaction [1,2-Dimethylhydrazine results in decreased expression of ANAPC1 mRNA] (PMID 22206623)
- [1,2-Dimethylhydrazine co-treated with Folic Acid] results in decreased expression of ANAPC11 mRNA (PMID 22206623)
- [1,2-Dimethylhydrazine co-treated with Folic Acid] results in decreased expression of ANAPC13 mRNA (PMID 22206623)
- [1,2-Dimethylhydrazine co-treated with Folic Acid] results in decreased expression of ANAPC16 mRNA (PMID 22206623)
- [1,2-Dimethylhydrazine co-treated with Folic Acid] results in increased expression of ANAPC2 mRNA (PMID 22206623)
- Folic Acid inhibits the reaction [1,2-Dimethylhydrazine results in increased expression of ANAPC5 mRNA] (PMID 22206623)
- [Methionine deficiency co-treated with Choline deficiency co-treated with Folic Acid deficiency] results in increased methylation of ANAPC5 gene (PMID 20938992)
- [1,2-Dimethylhydrazine co-treated with Folic Acid] results in decreased expression of ANAPC7 mRNA (PMID 22206623)
- [Methionine deficiency co-treated with Choline deficiency co-treated with Folic Acid deficiency] results in increased methylation of ANGPTL6 gene (PMID 20938992)
- [1,2-Dimethylhydrazine co-treated with Folic Acid] results in decreased expression of ANK mRNA (PMID 22206623)
- [Methionine deficiency co-treated with Choline deficiency co-treated with Folic Acid deficiency] results in increased expression of ANK2 mRNA (PMID 20938992)
- [1,2-Dimethylhydrazine co-treated with Folic Acid] results in decreased expression of ANKHD1 mRNA (PMID 22206623)
- [Methionine deficiency co-treated with Choline deficiency co-treated with Folic Acid deficiency] results in decreased methylation of ANKHD1 gene (PMID 20938992)
- [Methionine deficiency co-treated with Choline deficiency co-treated with Folic Acid deficiency] results in increased expression of ANKLE1 mRNA (PMID 20938992)
- [1,2-Dimethylhydrazine co-treated with Folic Acid] results in decreased expression of ANKRA2 mRNA (PMID 22206623)
- [Methionine deficiency co-treated with Choline deficiency co-treated with Folic Acid deficiency] results in increased expression of ANKRD1 mRNA (PMID 20938992)
- [1,2-Dimethylhydrazine co-treated with Folic Acid] results in decreased expression of ANKRD10 mRNA (PMID 22206623)
- [Methionine deficiency co-treated with Choline deficiency co-treated with Folic Acid deficiency] results in decreased methylation of ANKRD12 gene (PMID 20938992)
- Folic Acid inhibits the reaction [1,2-Dimethylhydrazine results in increased expression of ANKRD13B mRNA] (PMID 22206623)
- [Methionine deficiency co-treated with Choline deficiency co-treated with Folic Acid deficiency] results in increased expression of ANKRD13B mRNA (PMID 20938992)
- [Methionine deficiency co-treated with Choline deficiency co-treated with Folic Acid deficiency] results in decreased methylation of ANKRD16 gene (PMID 20938992)
- Folic Acid inhibits the reaction [1,2-Dimethylhydrazine results in decreased expression of ANKRD24 mRNA] (PMID 22206623)
- [1,2-Dimethylhydrazine co-treated with Folic Acid] results in increased expression of ANKRD27 mRNA (PMID 22206623)
- [Methionine deficiency co-treated with Choline deficiency co-treated with Folic Acid deficiency] results in increased expression of ANKRD27 mRNA (PMID 20938992)
- [Methionine deficiency co-treated with Choline deficiency co-treated with Folic Acid deficiency] results in increased methylation of ANKRD27 gene (PMID 20938992)
- [Methionine deficiency co-treated with Choline deficiency co-treated with Folic Acid deficiency] results in increased methylation of ANKRD34A gene (PMID 20938992)
- [Methionine deficiency co-treated with Choline deficiency co-treated with Folic Acid deficiency] results in decreased methylation of ANKRD34B gene (PMID 20938992)
- [1,2-Dimethylhydrazine co-treated with Folic Acid] results in decreased expression of ANKRD39 mRNA (PMID 22206623)
- [1,2-Dimethylhydrazine co-treated with Folic Acid] results in decreased expression of ANKRD40 mRNA (PMID 22206623)
- Folic Acid inhibits the reaction [1,2-Dimethylhydrazine results in decreased expression of ANKRD44 mRNA] (PMID 22206623)
- Folic Acid inhibits the reaction [1,2-Dimethylhydrazine results in decreased expression of ANKRD45 mRNA] (PMID 22206623)
- [1,2-Dimethylhydrazine co-treated with Folic Acid] results in decreased expression of ANKRD50 mRNA (PMID 22206623)
- [Methionine deficiency co-treated with Choline deficiency co-treated with Folic Acid deficiency] results in decreased methylation of ANKRD53 gene (PMID 20938992)
- [1,2-Dimethylhydrazine co-treated with Folic Acid] results in decreased expression of ANKS1 mRNA (PMID 22206623)
- [Methionine deficiency co-treated with Choline deficiency co-treated with Folic Acid deficiency] results in increased methylation of ANKS3 gene (PMID 20938992)
- [Methionine deficiency co-treated with Choline deficiency co-treated with Folic Acid deficiency] results in decreased expression of ANKS4B mRNA (PMID 20938992)
- [Methionine deficiency co-treated with Choline deficiency co-treated with Folic Acid deficiency] results in increased expression of ANKS6 mRNA (PMID 20938992)
- [Methionine deficiency co-treated with Choline deficiency co-treated with Folic Acid deficiency] results in decreased methylation of ANO1 gene (PMID 20938992)
- [Methionine deficiency co-treated with Choline deficiency co-treated with Folic Acid deficiency] results in increased expression of ANO1 mRNA (PMID 20938992)
- [1,2-Dimethylhydrazine co-treated with Folic Acid] results in decreased expression of ANO10 mRNA (PMID 22206623)
- [Methionine deficiency co-treated with Choline deficiency co-treated with Folic Acid deficiency] results in increased expression of ANO10 mRNA (PMID 20938992)
- [Methionine deficiency co-treated with Choline deficiency co-treated with Folic Acid deficiency] results in increased expression of ANO2 mRNA (PMID 20938992)
- [Methionine deficiency co-treated with Choline deficiency co-treated with Folic Acid deficiency] results in increased expression of ANO6 mRNA (PMID 20938992)
- [Methionine deficiency co-treated with Choline deficiency co-treated with Folic Acid deficiency] results in increased methylation of ANO7 gene (PMID 20938992)
- [1,2-Dimethylhydrazine co-treated with Folic Acid] results in increased expression of ANP32A mRNA (PMID 22206623)
- [1,2-Dimethylhydrazine co-treated with Folic Acid] results in decreased expression of ANP32B mRNA (PMID 22206623)
- [Methionine deficiency co-treated with Choline deficiency co-treated with Folic Acid deficiency] results in decreased methylation of ANP32B gene (PMID 20938992)
- [1,2-Dimethylhydrazine co-treated with Folic Acid] results in decreased expression of ANPEP mRNA (PMID 22206623)
- [1,2-Dimethylhydrazine co-treated with Folic Acid] results in decreased expression of ANTKMT mRNA (PMID 22206623)
- [Methionine deficiency co-treated with Choline deficiency co-treated with Folic Acid deficiency] results in increased expression of ANTXR1 mRNA (PMID 20938992)
- [1,2-Dimethylhydrazine co-treated with Folic Acid] results in decreased expression of ANTXR2 mRNA (PMID 22206623)
- [Methionine deficiency co-treated with Choline deficiency co-treated with Folic Acid deficiency] results in decreased methylation of ANTXR2 gene (PMID 20938992)
